Receptor: MED24
Organism: Homo sapiens
Protein name: Mediator of RNA polymerase II transcription subunit 24

Ligands in cell-cell communication lists:
1. CLCF1 (Cardiotrophin-like cytokine factor 1): listed by Qiao 2014